Text mining of the figure suggests these Homo sapiens genes: PDPK1, PGK1, JAK2, STAT3, MMP2, TAM, SNHG17, MTOR, CCL18, LOX, SPP1, PTEN, PIGF, BTN3A3, GPNMB, CTNNB1, TRIB3, SOX2, MMP7, MMP9, CDH2, IL33, IL33R, IGF1, CCL2, TLR4

Caption: Targeting proteins in the crosstalk between TAMs and tumor cells. (A) In tumor cells, 3-phosphoinositide-dependent protein kinase 1 (PDPK1) is activated by TAMs derived IL-6, then phosphorylates phosphoglycerate kinase 1 (PGK1) to promote proliferation by pyruvate generation. TAM-derived IL-6 and IL-10 activate the JAK2/STAT3 cascade, then upregulate reactive oxygen species (ROS), SNHG17 and DUXAP8, to promote proliferation, while the S3I-201 and Tyr1022 could inhibit α5β1 integrin and MMP2, respectively, to inhibit this process. Similarly, TAM-derived CCL18 could activate the Akt signal, then prolong the S phase and reduce the G1 phase of cell cycle, and promote the expression of Raf and Lin28. LY294002 and Let-7a could inhibit the activity of the Akt cascade. (B) Grow factors and cytokines, such as transforming growth factor-beta (TGF-β), combine with their reporters in tumor cells, then activate the downstream effector, including cAMP and ROS, to promote the invasion and metastasis of tumor cells. The application of inhibitors, such as LY2109761, could block the invasion and metastasis of tumor cells. (C) Angiogenesis is regulated by several major signals, such as the PTEN/PI3K/Akt and mammalian target of rapamycin (mTOR) signaling pathways, and the TAM-derived vascular endothelial growth factor (VEGF) is also involved in this process. Bevacizumab, sorafenib, and sunitinib can neutralize VEGFR and VEGFR2 in tumor cells. The PTEN and beta-aminopropionitrile (BAPN) in tumor cells inhibit lysyl oxidase (LOX) dependent β1-integrin expression. Rapamycin (RAPA), Apigenine, and PF4691502 could block the mTOR signaling pathway to attenuate angiogenesis. (D) The cancer stemness would be mediated by LSECtin and the activity of β-Catenin/Akt pathway, while the β-Catenin/Akt pathway exhibits with a paradoxical role in the stemness of tumor cells. The IGF1 and CCL2 could bind with their receptors on tumor cells and then activate the PI3K/Akt/mTOR pathway to acquire the resistance of BLZ945 and Tamoxifen. Moreover, the metabolite of bevacizumab could interact with the Fc γ receptor to induce the production of TNF-α and indoleamine 2,3-dioxygenase 1 (IDO1) by interacting with TLR4 to acquire the resistance of bevacizumab. The bindarit would inhibit CCL2 to attenuate the generation of drug resistance.
Paper: Therapeutic Approaches Targeting Proteins in Tumor-Associated Macrophages and Their Applications in Cancers. Deyang Wu, et al. Biomolecules. 2022 Mar;12(3):392. PMC8945446, F2
Pathway figure: Therapeutic Approaches Targeting Proteins in Tumor-Associated Macrophages and Their Applications in Cancers
